(R)-carnitine(in) = (R)-carnitine(out)
Rhea reaction RHEA:34959

Left side:
- (R)-carnitine (inside): CHEBI:16347; formula C7H15NO3, charge 0; SMILES C[N+](C)(C)C[C@H](O)CC(=O)[O-]
Right side:
- (R)-carnitine (outside): CHEBI:16347; formula C7H15NO3, charge 0; SMILES C[N+](C)(C)C[C@H](O)CC(=O)[O-]
Reaction SMILES (left to right): C[N+](C)(C)C[C@H](O)CC(=O)[O-]>>C[N+](C)(C)C[C@H](O)CC(=O)[O-]
Status: approved, transport across a membrane, chemically balanced.
Cross-references: Reactome R-HSA-164967.3; Reactome R-HSA-8949399.3

Enzymes curated in Swiss-Prot (18 proteins, 9 organisms):
- Homo sapiens (Human): SLC25A20, Mitochondrial carnitine/acylcarnitine carrier protein (O43772; experimental; PMID:18307102); SLC16A9, Monocarboxylate transporter 9 (Q7RTY1; physiological direction left-to-right; experimental; PMID:21886157); SLC22A16, Solute carrier family 22 member 16 (Q86VW1; experimental; PMID:12089149, PMID:20037140); SLC22A15, Solute carrier family 22 member 15 (Q8IZD6; physiological direction left-to-right and right-to-left; experimental; PMID:33124720)
- Mus musculus (Mouse): Slc22a1, Solute carrier family 22 member 1 (O08966; experimental; PMID:28942964, PMID:34040533); Slc22a16, Solute carrier family 22 member 16 (Q497L8; by similarity); Slc16a9, Monocarboxylate transporter 9 (Q7TM99; by similarity); Slc25a20, Mitochondrial carnitine/acylcarnitine carrier protein (Q9Z2Z6; by similarity)
- Rattus norvegicus (Rat): Slc16a9, Monocarboxylate transporter 9 (M0RCI4; by similarity); Slc25a20, Mitochondrial carnitine/acylcarnitine carrier protein (P97521; experimental; PMID:8305461); Slc22a1, Solute carrier family 22 member 1 (Q63089; by similarity)
- Bos taurus (Bovine): SLC22A1, Solute carrier family 22 member 1 (A7MBE0; by similarity); SLC22A16, Solute carrier family 22 member 16 (Q17QN9; by similarity)
- Gallus gallus (Chicken): SLC16A9, Monocarboxylate transporter 9 (Q5ZJU0; by similarity)
- Macaca fascicularis (Crab-eating macaque) (Cynomolgus monkey): SLC25A20, Mitochondrial carnitine/acylcarnitine carrier protein (Q8HXY2; by similarity)
- Oryctolagus cuniculus (Rabbit): SLC22A1, Solute carrier family 22 member 1 (O77504; by similarity)
- Pongo abelii (Sumatran orangutan) (Pongo pygmaeus abelii): SLC16A9, Monocarboxylate transporter 9 (Q5R5M4; by similarity)
- Sus scrofa (Pig): SLC22A1, Solute carrier family 22 member 1 (Q863T6; by similarity)

Literature: PMID:34040533, PMID:33124720, PMID:20357772, PMID:18307102, PMID:8305461
